Reaction: acetyl-CoA + 3-phosphonopyruvate + H2O = (R)-2-(phosphonomethyl)malate + H(+) + CoA
Mass and charge balanced.
Compounds:
- acetyl-CoA (MNXM1104266; chebi:57288), C23H34N7O17P3S, charge -4, SMILES CC(=O)SCCNC(=O)CCNC(=O)[C@H](O)C(C)(C)COP(=O)([O-])OP(=O)([O-])OC[C@H]1O[C@@H](N2C=NC3=C2N=CN=C3N)[C@H](O)[C@@H]1OP(=O)([O-])[O-]
- 3-phosphonopyruvate (MNXM1215; chebi:71402), C3H3O6P, charge -2, SMILES O=C([O-])C(=O)CP(=O)([O-])O
- H2O (WATER; mnx:WATER), H2O, charge 0, SMILES [H]O[H]
- (R)-2-(phosphonomethyl)malate (MNXM1368214; chebi:136541), C5H6O8P, charge -3, SMILES O=C([O-])C[C@](O)(CP(=O)([O-])O)C(=O)[O-]
- H(+) (MNXM1; mnx:PROTON), H, charge 1, SMILES [H+]
- CoA (MNXM727276; chebi:57287), C21H32N7O16P3S, charge -4, SMILES CC(C)(COP(=O)([O-])OP(=O)([O-])OC[C@H]1O[C@@H](N2C=NC3=C2N=CN=C3N)[C@H](O)[C@@H]1OP(=O)([O-])[O-])[C@@H](O)C(=O)NCCC(=O)NCCS

The same reaction in each source database:
- KEGG: Acetyl-CoA + H2O + 3-Phosphonopyruvate <=> (R)-2-(Phosphonomethyl)malate + CoA
- Rhea: 3-phosphonopyruvate + acetyl-CoA + H2O = (R)-2-(phosphonomethyl)malate + CoA + H(+)

Names: acetyl-CoA:3-phosphonopyruvate C-acetyltransferase; 2-phosphonomethylmalate synthase
EC numbers: 2.3.3.19 (2-phosphonomethylmalate synthase)
Source identifiers: KEGG R11708, Rhea 52144
MetaNetX MNXR196841
